Organism: Homo sapiens
Source: miRTarBase
Content: experimentally tested microRNA to target interactions; genes are those of the organism named

Repressed targets with strong evidence (1):
- MGMT (O-6-methylguanine-DNA methyltransferase): Luciferase reporter assay; PMID 23340988

Weak evidence from HITS-CLIP, PMID 19536157 (5):
- PLEKHG4 (pleckstrin homology and RhoGEF domain containing G4)
- NAT14 (N-acetyltransferase 14 (putative))
- GALP (galanin like peptide)
- FBXL20 (F-box and leucine rich repeat protein 20)
- HIPK3 (homeodomain interacting protein kinase 3)

Weak evidence from HITS-CLIP, PMID 23313552 (3):
CREB3L2 PTGFRN YTHDF1

Weak evidence from HITS-CLIP, PMID 23706177 (1):
- C1orf210 (chromosome 1 open reading frame 210)

Weak evidence from HITS-CLIP, PMID 23824327 (24):
- AGO3 (argonaute RISC catalytic component 3)
- ASGR2 (asialoglycoprotein receptor 2)
- BHLHE40 (basic helix-loop-helix family member e40)
- CCDC80 (coiled-coil domain containing 80)
- CYB5R3 (cytochrome b5 reductase 3)
- DNAJC16 (DnaJ heat shock protein family (Hsp40) member C16)
- EXTL3 (exostosin like glycosyltransferase 3)
- FBXO2 (F-box protein 2)
- GPRIN3 (GPRIN family member 3)
- GSN (gelsolin)
- KLK2 (kallikrein related peptidase 2)
- LINC00598 (long independently transcribed non-coding RNA 598)
- MMP16 (matrix metallopeptidase 16)
- NUP214 (nucleoporin 214)
- PPP1R1C (protein phosphatase 1 regulatory inhibitor subunit 1C)
- RCAN1 (regulator of calcineurin 1)
- RPL3L (ribosomal protein L3 like)
- SEC14L4 (SEC14 like lipid binding 4)
- STK17A (serine/threonine kinase 17a)
- TNPO3 (transportin 3)
- UEVLD (UEV and lactate/malate dehyrogenase domains)
- VLDLR (very low density lipoprotein receptor)
- ZFP14 (ZFP14 zinc finger protein)
- ZZZ3 (zinc finger ZZ-type containing 3)

Weak evidence from HITS-CLIP, PMID 27418678 (1):
- CACNA1A (calcium voltage-gated channel subunit alpha1 A)

Weak evidence from PAR-CLIP, PMID 21572407 (1):
- PPM1L (protein phosphatase, Mg2+/Mn2+ dependent 1L)

Weak evidence from PAR-CLIP, PMID 22012620 (2):
FSIP2 GFPT2

Weak evidence from PAR-CLIP, PMID 23446348 (1):
RAP2C

Weak evidence from PAR-CLIP, PMID 23592263 (6):
- PIM3 (Pim-3 proto-oncogene, serine/threonine kinase)
- ARAP2 (ArfGAP with RhoGAP domain, ankyrin repeat and PH domain 2)
- ATG9A (autophagy related 9A)
- DCAF7 (DDB1 and CUL4 associated factor 7)
- ATXN1L (ataxin 1 like)
- ARID5B (AT-rich interaction domain 5B)

Weak evidence from PAR-CLIP, PMID 24398324 (1):
- FBXL5 (F-box and leucine rich repeat protein 5)

Weak evidence from PAR-CLIP, PMID 26701625 (5):
CHD4 CDKN1A TTL GPRC5A NUCKS1

Weak evidence from PAR-CLIP, PMID 27292025 (4):
NUDT3 RFLNB RPL41 ZNF320

microRNA: hsa-miR-767-3p
